Organism: Edwardsiella tarda EIB202
Source: RegPrecise 3
Regulator type: Transcription factor
Regulation mode: repressor (activator)
Size: 6 genes in 3 operons
Method: comparative genomics reconstruction; positions are relative to the first gene's start codon

Regulated operons:
- galP. Sites: AAGTGAAAACGATTACATTT at -273 (score 5.6); GTATGTAAACGATTACATTT at -79 (score 6). Genes: galP (ETAE_2966): galactose transporter.
- galR. Site: TGGTGTAAACGTTTACGGTT at -41 (score 5.2). Genes: galR (ETAE_2890): galactose operon repressor galR.
- galE-galT-galK-galM. Sites: TAGTGTAAGCGATACCACAA at -195 (score 5.5); TAGTGTAAACGATTCCATTT at -95 (score 6.4). Genes: galE (ETAE_2564): UDP-galactose-4-epimerase; galT (ETAE_2565): galactose-1-phosphate uridylyltransferase; galK (ETAE_2566): galactokinase; galM (ETAE_2567): galactose-1-epimerase (mutarotase).

Regulon: GalR/GalS regulon
Biological process: Galactose utilization
Effector: Galactose
Regulator family: LacI
Regulator locus tag: ETAE_2890
Regulog: GalR/GalS - Enterobacteriales
